A biochemical reaction

Equation
trans,trans-Farnesyl diphosphate + H2O <=> (-)-Drimenol + Diphosphate

Compounds
* H2O (C00001, H2O)
* Diphosphate (C00013, H4P2O7)
* trans,trans-Farnesyl diphosphate (C00448, C15H28O7P2)
* (-)-Drimenol (C19743, C15H26O)

Substrate-product pairs
* trans,trans-Farnesyl diphosphate / (-)-Drimenol (RC02590)

The reaction described above: (2E,6E)-farnesyl-diphosphate diphospho-lyase [cyclising, (-)-drimenol-forming]
KEGG reaction R09628

Enzymes
* (-)-drimenol synthase (EC 4.2.3.194)

Cross-references
* RHEA: 28293
